Organism: Mus musculus
Source: CORUM 5.0

Subunits:
1. Tubb2a
2. Znrf1

Complex: Tubb2a-Znrf1 complex